Relations of Homo sapiens SYNE4 in Comparative Toxicogenomics Database, through Pathway Commons

SYNE4 is affected by 2,3,7,8-tetrachlorodibenzodioxine [PMID 21632981, 26290441]; Arsenic [PMID 32525701]; N(alpha)-methyl-L-tryptophan [PMID 31054353]; aflatoxin B1 [PMID 27153756, 30157460]; aristolochic acid A [PMID 33212167]; benzo[a]pyrene [PMID 27901495]; benzo[e]pyrene [PMID 30157460]; carbamazepine [PMID 25979313]; cisplatin [PMID 27392435]; cyclosporin A [PMID 25562108, 27989131]; gold molecular entity [PMID 34973136]; methapyrilene [PMID 30157460]; nickel atom [PMID 24768652, 25583101]; quercetin [PMID 21632981]; urethane [PMID 28818685]; valproic acid [PMID 25979313, 28001369].